Pathway: IMP biosynthesis via de novo pathway
Organism: Methanosarcina mazei (strain ATCC BAA-159 / DSM 3647 / Goe1 / Go1 / JCM 11833 / OCM 88) (Methanosarcina frisia)

Class: Purine metabolism

Sub-pathway: 5-amino-1-(5-phospho-D-ribosyl)imidazole from N(2)-formyl-N(1)-(5-phospho-D-ribosyl)glycinamide
Step 1 of 2: Phosphoribosylformylglycinamidine synthase subunit PurL, gene purL (MM_0860), UniProt Q8PYK1, EC 6.3.5.3
  N(2)-formyl-N(1)-(5-phospho-beta-D-ribosyl)glycinamide + L-glutamine + ATP + H2O = 2-formamido-N(1)-(5-O-phospho-beta-D-ribosyl)acetamidine + L-glutamate + ADP + phosphate + H(+) [RHEA:17129]
  Location: Cytoplasm
  Function: Part of the phosphoribosylformylglycinamidine synthase complex involved in the purines biosynthetic pathway. Catalyzes the ATP-dependent conversion of formylglycinamide ribonucleotide (FGAR) and glutamine to yield formylglycinamidine ribonucleotide (FGAM) and glutamate. The FGAM synthase complex is composed of three subunits. PurQ produces an ammonia molecule by converting glutamine to glutamate. PurL transfers the ammonia molecule to FGAR to form FGAM in an ATP-dependent manner. PurS interacts with PurQ and PurL and is thought to assist in the transfer of the ammonia molecule from PurQ to PurL.
  Evidence for the pathway: by sequence model
Step 1 of 2: Phosphoribosylformylglycinamidine synthase subunit PurQ, gene purQ (MM_2807), UniProt Q8PTB0, EC 6.3.5.3, 3.5.1.2
  N(2)-formyl-N(1)-(5-phospho-beta-D-ribosyl)glycinamide + L-glutamine + ATP + H2O = 2-formamido-N(1)-(5-O-phospho-beta-D-ribosyl)acetamidine + L-glutamate + ADP + phosphate + H(+) [RHEA:17129]
  L-glutamine + H2O = L-glutamate + NH4(+) [RHEA:15889]
  Location: Cytoplasm
  Function: Part of the phosphoribosylformylglycinamidine synthase complex involved in the purines biosynthetic pathway. Catalyzes the ATP-dependent conversion of formylglycinamide ribonucleotide (FGAR) and glutamine to yield formylglycinamidine ribonucleotide (FGAM) and glutamate. The FGAM synthase complex is composed of three subunits. PurQ produces an ammonia molecule by converting glutamine to glutamate. PurL transfers the ammonia molecule to FGAR to form FGAM in an ATP-dependent manner. PurS interacts with PurQ and PurL and is thought to assist in the transfer of the ammonia molecule from PurQ to PurL.
  Evidence for the pathway: by sequence model
Step 2 of 2: Phosphoribosylformylglycinamidine cyclo-ligase, gene purM (MM_1416), UniProt Q8PX06, EC 6.3.3.1
  2-formamido-N(1)-(5-O-phospho-beta-D-ribosyl)acetamidine + ATP = 5-amino-1-(5-phospho-beta-D-ribosyl)imidazole + ADP + phosphate + H(+) [RHEA:23032]
  Location: Cytoplasm
  Evidence for the pathway: by sequence model

Sub-pathway: 5-amino-1-(5-phospho-D-ribosyl)imidazole-4-carboxamide from 5-amino-1-(5-phospho-D-ribosyl)imidazole-4-carboxylate
Step 1 of 2: Phosphoribosylaminoimidazole-succinocarboxamide synthase, gene purC (MM_0855), UniProt Q8PYK6, EC 6.3.2.6
  5-amino-1-(5-phospho-D-ribosyl)imidazole-4-carboxylate + L-aspartate + ATP = (2S)-2-[5-amino-1-(5-phospho-beta-D-ribosyl)imidazole-4-carboxamido]succinate + ADP + phosphate + 2 H(+) [RHEA:22628]
  Evidence for the pathway: by sequence model

Sub-pathway: 5-formamido-1-(5-phospho-D-ribosyl)imidazole-4-carboxamide from 5-amino-1-(5-phospho-D-ribosyl)imidazole-4-carboxamide (formate route)
Step 1 of 1: 5-formaminoimidazole-4-carboxamide-1-(beta)-D-ribofuranosyl 5'-monophosphate synthetase 1, gene purP1 (MM_1493), UniProt Q8PWT3, EC 6.3.4.23
  5-amino-1-(5-phospho-beta-D-ribosyl)imidazole-4-carboxamide + formate + ATP = 5-formamido-1-(5-phospho-D-ribosyl)imidazole-4-carboxamide + ADP + phosphate [RHEA:24836]
  Cofactors: Mg(2+), Mn(2+)
  Function: Catalyzes the ATP- and formate-dependent formylation of 5-aminoimidazole-4-carboxamide-1-beta-d-ribofuranosyl 5'-monophosphate (AICAR) to 5-formaminoimidazole-4-carboxamide-1-beta-d-ribofuranosyl 5'-monophosphate (FAICAR) in the absence of folates.
  Evidence for the pathway: by sequence model
Step 1 of 1: 5-formaminoimidazole-4-carboxamide-1-(beta)-D-ribofuranosyl 5'-monophosphate synthetase 2, gene purP2 (MM_2913), UniProt Q8PT10, EC 6.3.4.23
  5-amino-1-(5-phospho-beta-D-ribosyl)imidazole-4-carboxamide + formate + ATP = 5-formamido-1-(5-phospho-D-ribosyl)imidazole-4-carboxamide + ADP + phosphate [RHEA:24836]
  Cofactors: Mg(2+), Mn(2+)
  Function: Catalyzes the ATP- and formate-dependent formylation of 5-aminoimidazole-4-carboxamide-1-beta-d-ribofuranosyl 5'-monophosphate (AICAR) to 5-formaminoimidazole-4-carboxamide-1-beta-d-ribofuranosyl 5'-monophosphate (FAICAR) in the absence of folates.
  Evidence for the pathway: by sequence model

Sub-pathway: N(1)-(5-phospho-D-ribosyl)glycinamide from 5-phospho-alpha-D-ribose 1-diphosphate
Step 2 of 2: Phosphoribosylamine--glycine ligase, gene purD (MM_0144), UniProt Q8Q0J2, EC 6.3.4.13
  5-phospho-beta-D-ribosylamine + glycine + ATP = N(1)-(5-phospho-beta-D-ribosyl)glycinamide + ADP + phosphate + H(+) [RHEA:17453]
  Cofactors: Mg(2+), Mn(2+)
  Evidence for the pathway: by sequence model
